Pathway: L-proline biosynthesis
Organism: Chlorobium luteolum (strain DSM 273 / BCRC 81028 / 2530) (Pelodictyon luteolum)

Class: Amino-acid biosynthesis

Sub-pathway: L-glutamate 5-semialdehyde from L-glutamate
Step 2 of 2: Gamma-glutamyl phosphate reductase, gene proA (Plut_1479), UniProt Q3B2U3, EC 1.2.1.41
  L-glutamate 5-semialdehyde + phosphate + NADP(+) = L-glutamyl 5-phosphate + NADPH + H(+) [RHEA:19541]
  Location: Cytoplasm
  Function: Catalyzes the NADPH-dependent reduction of L-glutamate 5-phosphate into L-glutamate 5-semialdehyde and phosphate. The product spontaneously undergoes cyclization to form 1-pyrroline-5-carboxylate.
  Evidence for the pathway: by sequence model
